Curated chemical-gene interactions, Comparative Toxicogenomics Database
Organism: Homo sapiens

Interactions in context:
- the compound inhibits the reaction [SLCO1B1 protein results in increased import of estradiol-17 beta-glucuronide] (PMID 19560444)
- the compound inhibits the reaction [SLCO1B1 protein results in increased import of Sulfobromophthalein] (PMID 19560444)

Compound: phytochlorin (MeSH C062985)
